Glycine regulon
Roseovarius nubinhibens ISM, RegPrecise 3

Biological process: Glycine metabolism
Effector: Glycine
Regulator family: RF00504
Regulog: Glycine - Rhodobacterales
Regulator type: RNA regulatory element
Size: 3 genes in 1 operons
Method: comparative genomics reconstruction; positions are relative to the first gene's start codon

Regulated operons:
Operon gcvT-gcvH-gcvP
  Element: AGATATCGAAACGGG... at -257 (score 49.6); ATCGAGGAACTCTGG... at -173 (score 42.2)
  gcvT (ISM_05735): Aminomethyltransferase (glycine cleavage system T protein) (EC 2.1.2.10)
  gcvH (ISM_05730): Glycine cleavage system H protein
  gcvP (ISM_05725): Glycine dehydrogenase [decarboxylating] (glycine cleavage system P protein) (EC 1.4.4.2)
